EC 3.2.1.31: beta-glucuronidase (BRENDA) (part 1 of 4)
Reaction: a beta-D-glucuronoside + H2O = D-glucuronate + an alcohol
Class: Hydrolases > Glycosylases > Glycosidases, i.e. enzymes that hydrolyse O- and S-glycosyl compounds
Synonyms: More, glucuronidase, beta-glucuronide glucuronohydrolase, exo-beta-D-glucuronidase, ketodase, Beta-D-glucuronoside glucuronosohydrolase, Beta-G1, GUS, GusA, beta-glucuronidase, GUR, beta-Gluc, exo-beta-glucuronidase, hGUSB, betaG, BLG, Gus2, UidA, GlcAase, beta-glucuronidase A, beta-D-glucuronidase, PGUS, GusB, TmGUSI, TM1062
BRENDA pathways: degradation of sugar acids
KEGG pathways: Ascorbate and aldarate metabolism; Biosynthesis of secondary metabolites; Drug metabolism - other enzymes; Flavone and flavonol biosynthesis; Glycosaminoglycan degradation; Pentose and glucuronate interconversions; Porphyrin metabolism
MetaCyc pathways: beta-D-glucuronide and D-glucuronate degradation; luteolin triglucuronide degradation

Schulz, M.; Weissenböck, G. Partial purification and characterization of luteolin-triglucuronide-specific beta-glucuronidase from rye primary leaves (Secale cereale) (1987), Phytochemistry, 26, 933-937.
Organisms: Secale cereale
Protein: rye
Natural substrates and products: luteolin triglucuronide + H2O -> ?
Substrates and products: apigenin 7,4'-diglucuronide + H2O -> apigenin 7-O-glucuronide + glucuronic acid; luteolin 7-O-glucuronide + H2O -> ?; luteolin 7-O-[beta-D-glucuronosyl-(1->2)-beta-D-glucuronide] + H2O -> ?; luteolin 7-O-[beta-D-glucuronosyl-(1->2)-beta-D-glucuronide]-4'-O-glucuronide + H2O -> ?
Activators (+): ethyleneglycol (activation)
Inhibitors (-): Ag+; Cu2+; D-saccharic acid 1,4-lactone; methanol
KM: 0.007 mM for luteolin 7-O-diglucuronide 4'-O-glucuronide
Source tissue: leaf
pH optimum: 4.3
pH range: 2.1-5.8 (half maximal activity)
Temperature optimum: 55 °C
Thermal stability: 55 °C (denaturation above)
Storage: -20°C, 50% glycerol, at least 2 months
Purification: partial

Tsuchihashi, H.; Yadome, T.; Miyazaki, T. exo-beta-D-Glucuronidase from the fungus Kobayasia nipponica (1984), J. Biochem., 96, 1789-1797.
Organisms: Protubera nipponica
Substrates and products: 4-nitrophenyl beta-D-glucuronide + H2O -> 4-nitrophenol + D-glucuronic acid
Inhibitors (-): Cu2+; D-saccharic acid 1,4-lactone; delta-D-glucuronolactone; heparin
KM: 0.13-2.9 mM for p-nitrophenyl-beta-D-glucuronide
Specific activity: 100-533 µmol/min/mg
Molecular weight: 70000 Da (gel filtration, SDS-PAGE)
pH optimum: 2.6 (form III); 3.2 (form II); 3.4 (form I)
pH stability: 4.2-7 (form III); 5-7 (form I); 5.4-7 (form II)
Thermal stability: 40 °C (10 min)
Purification: 3 forms

Stahl, P.D.; Fishman, W.H. beta-D-Glucuronidase (1984), Methods Enzym. Anal. , 3rd Ed. (Bergmeyer, H. U. , ed. ), 4, 246-256.
Organisms: Mammalia
Protein: overview
Natural substrates and products: dermatan sulfate + H2O -> ?; heparan sulfate + H2O -> ?
Substrates and products: androstendione-enol-beta-D-glucuronide + H2O -> ?; glucuronic acid 1-phosphate + H2O -> glucuronic acid + phosphate; naphthol AS-BI-D-glucuronide + H2O -> ?
Specific activity: assay method
Source tissue: nearly all mammalian tissues and body fluids

Gupta, G.S.; Singh, G.P. Isolation and characterization of the major form of beta-glucuronidase from human seminal plasma (1983), Biochim. Biophys. Acta, 748, 398-404.
Organisms: Homo sapiens
Substrates and products: 4-nitrophenyl beta-D-glucuronide + H2O -> 4-nitrophenol + D-glucuronic acid; phenolphthalein beta-D-glucuronide + H2O -> phenolphthalein + D-glucuronic acid; phenolphthalein-beta-D-glucuronide + H2O -> phenolphthalein + D-glucuronic acid
Inhibitors (-): Ag+; ascorbic acid; Cu2+; D-saccharic acid 1,4-lactone; Hg2+ (reversed by EDTA); Ni2+
KM: 0.018-3.08 mM for phenolphthalein beta-D-glucuronide (dependency on pH); 0.13-2.9 mM for p-nitrophenyl-beta-D-glucuronide
Subunits: tetramer (SDS-PAGE); tetramer (4 * 70000-80000, man, 2 identical 2 non-identical chains)
Molecular weight: 250000-310000 Da (gel filtration)
pH optimum: 4.3; 4.7
Temperature optimum: 70 °C
Thermal stability: 55 °C (depending on pH, substrate protects against inactivation)

Langley, S.D.; Wilson, S.D.; Gross, A.S.; Warner, C.K.; Finnerty, V. A genetic variant of beta-glucuronidase in Drosophila melanogaster (1983), J. Biol. Chem., 258, 7416-7424.
Organisms: Drosophila melanogaster
Substrates and products: 4-methylumbelliferyl-beta-D-glucuronide + H2O -> 4-methylumbelliferone + D-glucuronic acid
Localisation: membrane (form I and II); soluble
Source tissue: whole body
pH optimum: 4.5
pH range: 3.5-5.3
Thermal stability: 55 °C (30 min, form I: inactivation, form II: stable)
Storage: -20°C, form I: unstable, form II: 6 months, both forms stable in whole flies
Purification: 2 forms, partial

Wheeler, P.R.; Bharadwaj, V.P.; Gregory, D. N-Acetyl-beta-glucosaminidase, beta-glucuronidase and acid phosphatase in Mycobacterium leprae (1982), J. Gen. Microbiol., 128, 1063-1071.
Organisms: Mycobacterium leprae
Source tissue: from armadillo liver infected with Mycobacterium leprae

Parker, A.; Maw, B.; Fedor, L. The beta-glucuronidase catalyzed hydrolysis of a glucopyranosiduronamide and a glucopyranoside: evidence for the oxocarbonium ion mechanism for bovine liver beta-glucuronidase (1981), Biochem. Biophys. Res. Commun., 103, 1390-1294.
Organisms: Bos taurus
Substrates and products: 1-deoxy-1-(6-thiopurinyl)-beta-D-glucopyranoside + H2O -> 6-mercaptopurine + D-glucopyranose; 1-deoxy-1-(6-thiopurinyl)-beta-D-glucopyranosiduronamide + H2O -> 6-mercaptopurine + 1-deoxy-D-glucopyranosiduronamide; ammonium 1-deoxy-1-(6-thiopurinyl)-beta-D-glucopyranosidurate + H2O -> 6-mercaptopurine + ammonium 1-deoxy-(6-thiopurinyl)-beta-D-glucopyranosiduronate
KM: 0.132 mM for Ammonium 1-deoxy-1-(6-thiopurinyl)-beta-D-glucopyranosidurate; 1.49 mM for 1-Deoxy-1-(6-thiopurinyl)-beta-D-glucopyranoside; 9.25 mM for 1-Deoxy-1-(6-thiopurinyl)-beta-D-glucopyranosiduronamide
Source tissue: liver

Byrd, J.C.; Touster, O. Isolation and partial characterization of the oligosaccharide moieties of rat preputial beta-glucuronidase (1981), Biochim. Biophys. Acta, 677, 69-78.
Organisms: Rattus norvegicus
Source tissue: preputial gland
Post-translational modification: glycoprotein (oligosaccharide structure)

Bowers, L.D.; Johnson, P.R. Characterization of immobilized beta-glucuronidase in aqueous and mixed solvent systems (1981), Biochim. Biophys. Acta, 661, 100-105.
Organisms: Escherichia coli
Substrates and products: 4-nitrophenyl beta-D-glucuronide + H2O -> 4-nitrophenol + D-glucuronic acid; estriol 3-glucuronide + H2O -> estriol + D-glucuronic acid
KM: 0.13-2.9 mM for p-nitrophenyl-beta-D-glucuronide; 0.2 mM for estriol 3-glucuronide (estriol-16-alpha-glucuronide)
pH optimum: 6.8 (soluble and immobilized)
Storage: 4°C, immobilized enzyme, 1 year, 40% activity
Organic solvents: effect of solvents on soluble and immobilized enzyme

Schwartz, L.B.; Austen, K.F. Purification and characterization of a lysosomal form and a variant form of beta-glucuronidase from the rat basophil leukaemia tumour (1981), Biochem. J., 193, 663-670.
Organisms: Rattus norvegicus
Source tissue: leukemia cell (basophilic tumor)
Subunits: tetramer (SDS-PAGE)
Molecular weight: 250000-310000 Da (gel filtration)
Purification: 2 forms

Gowers, H.M.; Breuer, H. Purification and properties of a beta-glucuronidase from pig kidney (1980), J. Steroid Biochem., 13, 1021-1027.
Organisms: Sus scrofa
Natural substrates and products: oestrone 3-glucuronide + H2O -> ?
Metals and ions: Ca2+; Mg2+; NaCl
Activators (+): bovine serum albumin (activation)
Inhibitors (-): Hg2+ (reversed by EDTA); Phenolic and alcoholic glucuronides; sodium desoxycholate
KM: 0.02 mM for oestrone-3-glucuronide
Localisation: lysosome
Source tissue: kidney
Molecular weight: 250000-310000 Da (gel filtration)
pH optimum: 4-4.4 (acetate buffer); 5.4 (citrate buffer)
Temperature optimum: 56 °C
Thermal stability: 37 °C (presence of oestrone-3-glucuronide, 45 min)
Storage: 0°C, 0.2 M potassium phosphate buffer, pH 8.0, 3 days, unstable at -20°C or 4°C or in sodium acetate buffer pH 4.0

Diez, T.; Cabezas, J.A. Properties of two molecular forms of beta-glucuronidase from the mollusc Littorina littorea L (1979), Eur. J. Biochem., 93, 301-311.
Organisms: Littorina littorea
Protein: marine mollusc
Substrates and products: 4-methylumbelliferyl beta-D-glucuronide + H2O -> 4-methylumbelliferone + beta-D-glucuronic acid; 4-nitrophenyl beta-D-glucuronide + H2O -> 4-nitrophenol + D-glucuronic acid; phenolphthalein beta-D-glucuronide + H2O -> phenolphthalein + D-glucuronic acid; phenolphthalein-beta-D-glucuronide + H2O -> phenolphthalein + D-glucuronic acid
Inhibitors (-): ascorbic acid; Cu2+; D-glucaro-1,4-lactone; glucuronic acid; heparin; Hg2+; Ni2+; Tris
KM: 0.018-3.08 mM for phenolphthalein beta-D-glucuronide (dependency on form of enzyme); 0.041-1.3 mM for 4-methylumbelliferyl beta-D-glucuronide; 0.13-2.9 mM for p-nitrophenyl-beta-D-glucuronide
Source tissue: liver
Molecular weight: 113500 Da (sedimentation equilibrium centrifugation of form I); 250000-310000 Da (Littorina littorea, gel filtration)
pH optimum: 3.4 (form II); 4.1 (form II); 4.4 (form I)
Thermal stability: 60 °C (form I: 60 min, form II: 5 min)
Stability: freezing, inactivation due to dissociation
Storage: 4°C, at least 1 month
Purification: 2 forms

Tulsiani, D.R.P.; Touster, O. beta-D-Glucuronidases from the preputial gland of the female rat (1978), Methods Enzymol., 50, 510-514.
Organisms: Rattus norvegicus
Source tissue: preputial gland
pH range: 4 (70% activity); 6 (90% activity)
Temperature optimum: 70 °C
Thermal stability: 70 °C (absence of substrate, 10 min, inactivation)
Stability: sodium acetate buffer, inactivation
Storage: 0-4°C, Tris-HCl buffer, pH 8.0, more than 1 month
Purification: 3 forms

Brot, F.E.; Bell, C.E.; Sly, W.S. Purification and properties of beta-glucuronidase from human placenta (1978), Biochemistry, 17, 385-391.
Organisms: Homo sapiens
Substrates and products: 4-methylumbelliferyl-beta-D-glucuronide + H2O -> 4-methylumbelliferone + D-glucuronic acid; 4-nitrophenyl beta-D-glucuronide + H2O -> 4-nitrophenol + D-glucuronic acid
KM: 0.13-2.9 mM for p-nitrophenyl-beta-D-glucuronide
Source tissue: placenta
Post-translational modification: glycoprotein (carbohydrate composition)
Subunits: tetramer (SDS-PAGE)
Molecular weight: 250000-310000 Da (gel filtration); 250000-310000 Da (sedimention equilibrium centrifugation)
pH optimum: 3.8
Thermal stability: 70 °C (stable at)

Mills, N.C.; Gupta, C.; Bardin, C.W. Purification of beta-glucuronidase from urine of androgen-stimulated female mice (1978), Arch. Biochem. Biophys., 185, 100-107.
Organisms: Mus musculus
Source tissue: urine
Subunits: tetramer (mouse, SDS-PAGE)
Molecular weight: 250000-310000 Da (mouse, gel filtration)

Contractor, S.F.; Oakey, M. Use of borate buffers for purification of placental beta-glucuronidase on DEAE-cellulose (1977), Anal. Biochem., 78, 279-282.
Organisms: Homo sapiens
Source tissue: placenta

Himeno, M.; Nishimura, Y.; Tsuji, H.; Kato, K. Purification and characterization of microsomal and lysosomal beta-glucuronidase from rat liver by use of immunoaffinity chromatography (1976), Eur. J. Biochem., 70, 349-359.
Organisms: Rattus norvegicus
Specific activity: 95 µmol/min/mg
Localisation: lysosome; microsome
Source tissue: liver
Subunits: tetramer (SDS-PAGE)
Molecular weight: 250000-310000 Da (sedimentation equilibrium centrifugation)
pH optimum: 4.4

Owens, J.W.; Stahl, P. Purification and characterization of rat liver microsomal beta-glucuronidase (1976), Biochim. Biophys. Acta, 438, 474-486.
Organisms: Rattus norvegicus
Localisation: microsome
Source tissue: liver
Subunits: tetramer (SDS-PAGE)
Molecular weight: 250000-310000 Da (gel electrophoresis)
pH optimum: 4.6; 5
pH range: 4-5.5
pH stability: 5 (inactivation); 6.5 (inactivation); 8 (stable at)
Thermal stability: -20 °C (inactivation)
Storage: 4°C, 2 weeks, 90% activity, or -20°C, 50% glycerol

Potier, M.; Gianetto, R. Some molecular properties of rat-liver lysosomal beta-glucuronidase isoenzymes (1976), Can. J. Biochem., 54, 321-326.
Organisms: Rattus norvegicus
Localisation: lysosome
Source tissue: liver
Post-translational modification: glycoprotein

Tomino, S.; Paigen, K. Purification and chemical properities of mouse liver lysosomal (L form) beta-glucuronidase (1975), J. Biol. Chem., 250, 8503-8509.
Organisms: Mus musculus
Substrates and products: 4-nitrophenyl beta-D-glucuronide + H2O -> 4-nitrophenol + beta-D-glucuronic acid
kcat: 200 s-1 for 4-nitrophenyl beta-D-glucuronide
Source tissue: liver
Post-translational modification: glycoprotein
Subunits: tetramer (mouse, SDS-PAGE)
Molecular weight: 250000-310000 Da (mouse, gel filtration)
Thermal stability: 71 °C (30 min, pH 5.0, 80% activity, 30 min, pH 8.0, 20% activity)
Stability: freezing/thawing, no inactivation
Storage: -20°C or 4°C, 0.02 M sodium acetate buffer, pH 5.2, 0.15 M NaCl, 1 mg/ml protein, several months, sucrose prevents aggregation

Keller, R.K.; Touster, O. Physical and chemical properties of beta-glucuronidase from the preputial gland of the female rat (1975), J. Biol. Chem., 250, 4765-4769.
Organisms: Rattus norvegicus
Localisation: lysosome
Source tissue: preputial gland
Subunits: tetramer (SDS-PAGE)
Molecular weight: 250000-310000 Da (sedimentation equilibrium centrifugation)

Lin, C.W.; Orcutt, M.L.; Fishman, W.H. Purification and characterization of mouse kidney beta-glucuronidase (1975), J. Biol. Chem., 250, 4737-4743.
Organisms: Mus musculus
Substrates and products: phenolphthalein beta-D-glucuronide + H2O -> phenolphthalein + D-glucuronic acid; phenolphthalein-beta-D-glucuronide + H2O -> phenolphthalein + D-glucuronic acid
KM: 0.018-3.08 mM for phenolphthalein beta-D-glucuronide
Localisation: lysosome; microsome
Source tissue: kidney
Subunits: tetramer (mouse, SDS-PAGE)
Molecular weight: 250000-310000 Da (gradient polyacrylamide electrophoresis)
pH optimum: 4.7
pH stability: 4-11
Thermal stability: 55 °C (10 min, inactivation at pH 5.0, not at pH 7.0)

Himeno, M.; Ohhara, H.; Arakawa, Y.; Kato, K. beta-Glucuronidase of rat preputial gland. Crystallization, properties, carbohydrate composition, and subunits (1975), J. Biochem., 77, 427-438.
Organisms: Rattus norvegicus
Substrates and products: 4-nitrophenyl beta-D-glucuronide + H2O -> 4-nitrophenol + D-glucuronic acid
KM: 0.13-2.9 mM for p-nitrophenyl-beta-D-glucuronide
Source tissue: preputial gland
Post-translational modification: glycoprotein (carbohydrate composition)
Subunits: tetramer (SDS-PAGE)
Molecular weight: 250000-310000 Da (sedimentation equilibrium centrifugation); 250000-310000 Da (gel electrophoresis)
pH optimum: 4.5
pH stability: 7 (or 7.8, stable at, depending on buffer)
Thermal stability: 50 °C (more stable in neutral buffers)
Stability: bovine serum albumin, stabilization

Himeno, M.; Hashiguchi, Y.; Kato, K. beta-Glucuronidase of bovine liver. Purification, properties, carbohydrate composition (1974), J. Biochem., 766, 1243-1252.
Organisms: Bos taurus
Substrates and products: 4-nitrophenyl beta-D-glucopyranosiduronic acid + 4-nitrophenyl beta-D-glucopyranosiduronic acid -> 4-nitrophenol + 4-nitrophenyl 3-O-beta-D-glucopyranuronosyl-beta-D-glucopyranosiduronic acid + 4-nitrophenyl 2-O-beta-D-glucopyranuronosyl-beta-D-glucopyranosiduronic acid; 4-nitrophenyl beta-D-glucuronide + H2O -> 4-nitrophenol + D-glucuronic acid
KM: 0.13-2.9 mM for p-nitrophenyl-beta-D-glucuronide
Source tissue: liver
Post-translational modification: glycoprotein
pH optimum: 4.4
Thermal stability: 50 °C (depending on buffer)

Fishman, W.H. beta-Glucuronidase (1974), Methods Enzym. Anal. , 3rd Ed. (Bergmeyer, H. U. , ed. ), 1, 964-979.
Organisms: Mammalia
Protein: methods of enzyme determination
Specific activity: assay method
Source tissue: bile; cerebrospinal fluid; duodenal juice; nearly all mammalian tissues and body fluids; serum; urine

Dean, R.T. Rabbit beta-glucuronidase. Purification and properties, and the existence of multiple forms (1974), Biochem. J., 138, 395-405.
Organisms: Oryctolagus cuniculus
Substrates and products: 4-nitrophenyl beta-D-glucuronide + H2O -> 4-nitrophenol + D-glucuronic acid
Metals and ions: NaCl
Inhibitors (-): Hg2+; Potassium saccharate
Molecular weight: 250000-310000 Da (sucrose density gradient centrifugation)
pH optimum: 5
pH stability: 3-10.5
Thermal stability: 50 °C (inactivation above)
Storage: -20°C, neutral pH, 50% glycerol

Dean, R.T. Rabbit beta-glucuronidase. Subcellular distribution and immunochemical properties (1974), Biochem. J., 138, 407-413.
Organisms: Oryctolagus cuniculus
Localisation: lysosome; microsome; subcellular distribution

Contractor, S.F.; Shane, B. Purification and characterization of lysosomal -glucuronidase from human placenta (1972), Biochem. J., 128, 11-18.
Organisms: Homo sapiens
Substrates and products: phenolphthalein beta-D-glucuronide + H2O -> phenolphthalein + D-glucuronic acid
Activators (+): bovine serum albumin (activation); Plasma serum (acivation)
Inhibitors (-): inhibitor (heat stable, competetive, in plasma)
KM: 0.018-3.08 mM for phenolphthalein beta-D-glucuronide (dependency on pH); 0.041-1.3 mM for 4-methylumbelliferyl-beta-D-glucuronide
Localisation: lysosome; microsome
Source tissue: placenta
pH optimum: 3 (substrate 4-methylumbelliferyl-beta-D-glucuronide); 5
Thermal stability: 70 °C (lysosomal form: 60 min, 80% activity, plasma enzyme: 15 min, 0% activity)

Wakabayashi, M.; Fishman,W.H. The comparative ability of beta-glucuronidase preparations (liver, Escherichia coli, Helix pomatia, and Patella vulgata) to hydrolyze certain steroid glucosiduronic acids (1961), J. Biol. Chem., 236, 996-1001.
Organisms: Bos taurus, Escherichia coli, Patella vulgata, Helix pomatia
Protein: snail [Helix pomatia]
Source tissue: digestive juice [Helix pomatia]; liver [Bos taurus]
pH optimum: comparison of values for different substrates and organisms [Escherichia coli, Bos taurus, Helix pomatia, Patella vulgata]

Doyle, M.L.; Katzman, P.A.; Doisy, E.A. Production and properties of bacterial beta-glucuronidase (1955), J. Biol. Chem., 217, 921-930.
Organisms: Escherichia coli
Inhibitors (-): Ag+; Cu2+; Hg2+; p-chloromercuribenzoate

Levy, G.A.; Marsh, C.A. beta-Glucuronidase (1960), The Enzymes, 2nd Ed (Boyer, P. D. , Lardy, H. , Myrbäck, K. , eds. ), 4, 397-407.
Organisms: Mammalia
Inhibitors (-): Ag+; Cu2+; D-saccharic acid 1,4-lactone; glucuronic acid; Hg2+
Localisation: lysosome
Source tissue: kidney; liver; nearly all mammalian tissues and body fluids; distribution in tissues and organs; preputial gland
pH optimum: comparison of values for different substrates and organisms

Fishman, W.H. beta-Glucuronidase (1955), Adv. Enzymol. Relat. Subj. Biochem., 16, 361-409.
Organisms: Bacteria, Chondrichthyes, Mammalia
Protein: distribution in [Mammalia]
Natural substrates and products: role in physiology, in tissues, in body fluids [Mammalia, Bacteria, Chondrichthyes]
Inhibitors (-): Citric acid [Mammalia]; D-saccharic acid 1,4-lactone [Mammalia]; inhibitor (from endogenous tissue) [Mammalia]
Localisation: lysosome [Mammalia]
Source tissue: nearly all mammalian tissues and body fluids [Mammalia]
pH optimum: comparison of values for different substrates and organisms [Mammalia, Bacteria, Chondrichthyes]

Fishman, W.H.; Green, S. Enzymic catalysis of glucuronyl transfer (1957), J. Biol. Chem., 225, 435-452.
Organisms: Mammalia
Substrates and products: transfer of beta-glucuronosyl residues from aryl and alicyclic glucuronides to aliphatic alcohols and glycerols

Worley, C.K.; Ling, R.; Callis, J. Engineering in vivo instability of firefly luciferase and Escherichia coli beta-glucuronidase in higher plants using recognition elements from the ubiquitin pathway (1998), Plant Mol. Biol., 37, 337-347.
Organisms: Escherichia coli
Variants: the enzyme is engineered as fusion with an N-terminal 76 amino acid ubiquitin-coding region. When translated in any eukaryotic cell, such ubiquitin fusions are cleaved by ubiqitin-specific proteases specifically after the C-terminus of ubiquitin, irrespective of the distal amino acid (with the exception of Pro), releasing the downstream protein with the specified amino terminus. The presence of an N-terminal uncleavable ubiquitin on GUS does not reduce activity. A version of GUS with phenylalanine at the mature N-terminus accumulates a minimum of 3fold lower than GUS with methionine at its mature N-terminus
Application: analysis (reporter enzyme which is used for studies in higher plants because endogenous activities are low and sensitive assays are available. A version of GUS with phenylalanine at the mature N-terminus accumulates a minimum of 3fold lower than GUS with methionine at its mature N-terminus. This altered protein can be useful for promoter studies which require more rapid changes in the accumulation of the reporter protein)
Names used: beta-glucuronidase; GUS

Rice, E.W.; Allen, M.J.; Brenner, D.J.; Edberg, S.C. Assay for beta-glucuronidase in species of the genus Escherichia coli and its applications for drinking-water analysis (1991), Appl. Environ. Microbiol., 57, 592-593.
Organisms: Escherichia coli, no activity in Escherichia adecarboxylata, no activity in Escherichia blattae, no activity in Escherichia fergusonii, no activity in Escherichia hermannii, no activity in Escherichia vulneris
Substrates and products: 4-methylumbelliferyl-beta-D-glucuronide + H2O -> 4-methylumbelliferone + D-glucuronic acid [Escherichia coli]
Application: analysis (assay for beta-glucuronidase is able to distinguish Escherichia coli from other Escherichia species) [Escherichia coli]
Names used: GUR [Escherichia coli]

Tryland, I.; Fiksdal, L. Enzyme characteristics of beta-D-galactosidase- and beta-D-glucuronidase-positive bacteria and their interference in rapid methods for detection of waterborne coliforms and Escherichia coli (1998), Appl. Environ. Microbiol., 64, 1018-1023.
Organisms: Aerococcus viridans, Bacillus sp. (in: Bacteria), Escherichia coli, Sphingomonas paucimobilis, Staphylococcus warneri
Natural substrates and products: activity is inducible by Met-Gly [Escherichia coli]; activity is not inducible by Met-Gly [Bacillus sp. (in: Bacteria), Sphingomonas paucimobilis, Staphylococcus warneri]; activity is slightly inducible by Met-Gly [Aerococcus viridans]
Substrates and products: 4-methylumbelliferyl-beta-D-glucuronide + H2O -> 4-methylumbelliferone + D-glucuronic acid [Escherichia coli, Bacillus sp. (in: Bacteria), Sphingomonas paucimobilis, Aerococcus viridans, Staphylococcus warneri]
Temperature optimum: 45 °C (activity at 44.5°C is higher than at 25°C and at 35°C) [Escherichia coli, Bacillus sp. (in: Bacteria), Sphingomonas paucimobilis, Aerococcus viridans, Staphylococcus warneri]

Russell, W.M.; Klaenhammer, T.E. Identification and cloning of gusA, encoding a new beta-glucuronidase from Lactobacillus gasseri ADH (2001), Appl. Environ. Microbiol., 67, 1253-1261.
Organisms: Lactobacillus gasseri, Lactobacillus gasseri ADH
Protein: gusA (Q9AHJ8) [Lactobacillus gasseri, Lactobacillus gasseri ADH]
Substrates and products: p-nitrophenyl-beta-D-glucuronide + H2O -> p-nitrophenol + beta-D-glucuronic acid [Lactobacillus gasseri, Lactobacillus gasseri ADH]
Inhibitors (-): saccharic acid 1,4-lactone (80% inhibition by 0.5 mM, 88% inhibition by 1.0 mM) [Lactobacillus gasseri]
pH optimum: 6 [Lactobacillus gasseri]
pH range: 4-7 (pH 4.0: about 50% of maximal activity, pH 7.0: 25% of maximal activity) [Lactobacillus gasseri]
Temperature optimum: 65 °C [Lactobacillus gasseri]
Temperature range: 37-75 °C (37°C: about 60% of maximal activity, 75°C: about 90% of maximal activity) [Lactobacillus gasseri]
Cloning: GusA is expressed from the cloned gusA gene by a constitutive promoter in Lactobacillus gasseri ATCC 33323 and by a regulated promoter in Escherichia coli [Lactobacillus gasseri]
Names used: GusA [Lactobacillus gasseri]

Kim, D.H.; Jin, Y.H. Intestinal bacterial beta-glucuronidase activity of patients with colon cancer (2001), Arch. Pharm. Res., 24, 564-567.
Organisms: Escherichia coli
Natural substrates and products: the potent beta-glucuronidase activity caused by the glucuronic acid conjugates from xenobiotics and endogenous compounds is a prime factor in the etiology of colon cancer
Inhibitors (-): S-saccharic acid 1,4-lactone (inhibits enzyme in several patients with colon cancer in addition to the healthy controls)
Source tissue: feces (of patients with colon cancer and healthy controls)
Application: medicine (the potent beta-glucuronidase activity caused by the glucuronic acid conjugates from xenobiotics and endogenous compounds is a prime factor in the etiology of colon cancer)

Gehrmann, M.C.; Opper, M.; Sedlacek, H.H.; Bosslet, K.; Czech, J. Biochemical properties of recombinant human beta-glucuronidase synthesized in baby hamster kidney cells (1994), Biochem. J., 301, 821-828.
Organisms: Homo sapiens
Substrates and products: 4-methylumbelliferyl-beta-D-glucuronide + H2O -> 4-methylumbelliferone + D-glucuronic acid
KM: 1.3 mM for 4-methylumbelliferyl-beta-D-glucuronide (pH 5, 37°C)
Specific activity: 31.33 µmol/min/mg
Localisation: extracellular (wild-type enzyme); intracellular (recombinant enzyme in BHK cells)
Post-translational modification: glycoprotein; proteolytic modification (human beta-glucuronidase remains intracellular in BHK cells after synthesis undergoes a proteolytic processing event, i.e. a reduction in mass of 3000-4000 Da)
Variants: in the mutant enzyme a stop codon is introduced after the CAC/His-637 codon, thereby eliminating 14 amino acids from the C-terminus. Thereby the last Cys at position 644 is eliminated. In the mutant, covalent linkage between two monomers is no longer observed, indicating that Cys44 is involved in intermolecular disulfide-bond formation
Subunits: dimer (2 * 79000, intracellular human beta-glucuronidase in transfected BHK cells, SDS-PAGE); tetramer (4 * 83000, the enzyme consists of two disulfide-linked dimers, wild-type enzyme and secreted recombinant enzyme, SDS-PAGE)
Molecular weight: 79000 Da (2 * 79000, intracellular human beta-glucuronidase in transfected BHK cells, SDS-PAGE); 83000 Da (4 * 83000, the enzyme consists of two disulfide-linked dimers, wild-type enzyme and secreted recombinant enzyme, SDS-PAGE); 390000 Da (wild-type enzyme, gel filtration)
pH optimum: 4
Thermal stability: 68 °C (pH 6, stable for up to 3 h)
Cloning: expression vectors pMCG-GLUC and pMCG-dGLUC containing cDNA coding for human beta-glucuronidase and a C-terminal-truncated form of beta-glucuronidase respectively are transfected into BHK cells. The stable clones B702 expressing wild-type and B688 expressing mutant beta-glucuronidase. In the mutant enzyme a stop codon is introduced after the CAC/His-637 codon, thereby eliminating 14 amino acids from the C-terminus

Tanaka, J.; Gasa, S.; Sakurada, K.; Miyazaki, T.; Kasai, M.; Makita, A. Characterization of the subunits and sugar moiety of human placental and leukemic beta-glucuronidase (1992), Biol. Chem. Hoppe-Seyler, 373, 57-62.
Organisms: Homo sapiens
Source tissue: leukemia cell (chronic myelogenous); placenta
Post-translational modification: glycoprotein (glycosylated at Asn173 and Asn420 with high mannose-type oligosaccharides); phosphoprotein (both the placental 80000 Da and 64000 Da peptides, though not the 18000 Da one, are apparently phosphorylated, whereas the enzyme of leukemic cells is poorly phosphorylated); proteolytic modification (the 80000 Da form is a protein from which a 22000 amino-acid-N-terminal signal peptide has been removed. A second cleavage occurs between the 159th and 160th amino acid to produce the 64000 Da and 18000 Da polypeptides. Thus the 18000 Da polypeptide of 137 amino acids represents the N-terminal part of the 80000 Da precursor)
Subunits: the enzyme is composed of three components of 18000, 64000 and 80000 Da

Kim, D.H.; Jin, Y.H.; Jung, E.A.; Han, M.J.; Kobashi, K. Purification and characterization of beta-glucuronidase from Escherichia coli HGU-3, a human intestinal bacterium (1995), Biol. Pharm. Bull., 18, 1184-1188.
Organisms: Escherichia coli, Escherichia coli HGU-3
Protein: HGU-3 [Escherichia coli, Escherichia coli HGU-3]
Natural substrates and products: when beta-glucuronidase producing bacteria infect the bile, the pH of the bile becomes raised, the high pH and bile induce the enzyme, and then bilirubin gallstones can be easily formed [Escherichia coli, Escherichia coli HGU-3]
Substrates and products: bilirubin diglucuronide + H2O -> bilirubin + D-glucuronate [Escherichia coli, Escherichia coli HGU-3]; p-nitrophenyl-beta-D-glucuronide + H2O -> p-nitrophenol + D-glucuronate [Escherichia coli, Escherichia coli HGU-3]
Inhibitors (-): CaCl2 (2 mM, 14.8% inhibition) [Escherichia coli]; D-glucuronate (IC50: 7.5 mM, competitive) [Escherichia coli]; FeCl2 (2 mM,33.1% inhibition) [Escherichia coli]; glycyrrhizin (IC50: 0.08 mM, competitive) [Escherichia coli]; MgCl2 (2 mM, 24.8% inhibition) [Escherichia coli]; MnCl2 (2 mM, 31.9% inhibition) [Escherichia coli]; NEM (IC50: 0.09 mM) [Escherichia coli]; NiCl2 (2 mM, 52% inhibition) [Escherichia coli]; p-chloromercuriphenylsulfonic acid (IC50: 0.04 mM) [Escherichia coli]; p-nitrophenol (IC50: 0.3 mM, competitive) [Escherichia coli]; saccharic acid 1,4-lactone (IC50: 0.09 mM, competitive) [Escherichia coli]; silybin (IC50: 1 mM, non-competitive) [Escherichia coli]; TLCK (IC50: 0.3 mM) [Escherichia coli]
IC50: 0.04 mM for p-chloromercuriphenylsulfonic acid (IC50: 0.04 mM) [Escherichia coli]; 0.08 mM for glycyrrhizin (IC50: 0.08 mM, competitive) [Escherichia coli]; 0.09 mM for NEM (IC50: 0.09 mM) [Escherichia coli]; 0.09 mM for saccharic acid 1,4-lactone (IC50: 0.09 mM, competitive) [Escherichia coli]; 0.3 mM for TLCK (IC50: 0.3 mM) [Escherichia coli]; 0.3 mM for p-nitrophenol (IC50: 0.3 mM, competitive) [Escherichia coli]; 1 mM for silybin (IC50: 1 mM, non-competitive) [Escherichia coli]; 7.5 mM for D-glucuronate (IC50: 7.5 mM, competitive) [Escherichia coli]
KM: 0.22 mM for p-nitrophenyl-beta-D-glucuronide (pH 7.0, 37°C) [Escherichia coli]
Specific activity: 17.78 µmol/min/mg [Escherichia coli]
Subunits: tetramer (4 * 72000, SDS-PAGE) [Escherichia coli]
Molecular weight: 72000 Da (4 * 72000, SDS-PAGE) [Escherichia coli]; 290000 Da (gel filtration) [Escherichia coli]
pH optimum: 6.5 [Escherichia coli]
pH range: 5-8.5 (pH 5.0: about 45% of maximal activity, pH 8.5: about 50% of maximal activity) [Escherichia coli]
pI: 4.9 (chromatofocusing) [Escherichia coli]
Application: medicine (when beta-glucuronidase producing bacteria infect the bile, the pH of the bile becomes raised, the high pH and bile induce the enzyme, and then bilirubin gallstones can be easily formed) [Escherichia coli]

Petit, M.; George, I.; Servais, P. Survival of Escherichia coli in freshwater: beta-D-glucuronidase activity measurements and characterization of cellular states (2000), Can. J. Microbiol., 46, 679-684.
Organisms: Escherichia coli
Application: analysis (enzymatic assay adapted to study the fate of fecal coliforms in survival experiments, and appears to be rapid and efficient way to estimate the microbiological quality of surface waters. The major advantage of the enzymtic assay is the very short time response, and thus this method offers a powerful, rapid, and efficient way to estimate the microbiological quality of bathing and fishing areas, and to monitor disinfection efficiencies)

Kuroyama, H.; Tsutsui, N.; Hashimoto, Y.; Tsumuraya, Y. Purification and characterization of a beta-glucuronidase from Aspergillus niger (2001), Carbohydr. Res., 333, 27-39.
Organisms: Aspergillus niger
Substrates and products: 4-Me-beta-GlcA-(1-6)-beta-Gal-(1-6)-beta-Gal-(1-3)-Gal + H2O -> ? (rate of hydrolysis is 106% of the with p-nitrophenyl-beta-D-glucuronide); 4-Me-beta-GlcA-(1-6)-beta-Gal-(1-6)-Gal + H2O -> ? (rate of hydrolysis is 117% of the with p-nitrophenyl-beta-D-glucuronide); 4-Me-beta-GlcA-(1-6)-Gal + H2O -> ? (rate of hydrolysis is 62% of the with p-nitrophenyl-beta-D-glucuronide); alpha-L-arabinosidase-treated-arabinogalactan-protein + H2O -> ?; beta-GlcA-(1-3)-Gal + H2O -> ? (rate of hydrolysis is 2% of the with p-nitrophenyl-beta-D-glucuronide); beta-GlcA-(1-6)-beta-Gal-(1-6)-Gal + H2O -> beta-Gal-(1-6)-Gal + beta-D-glucuronic acid (rate of hydrolysis is 67% of the with p-nitrophenyl-beta-D-glucuronide); beta-GlcA-(1-6)-Gal + H2O -> D-galactose + beta-D-glucuronic acid (rate of hydrolysis is 76% of the with p-nitrophenyl-beta-D-glucuronide); transglycosylation activity; p-nitrophenyl-beta-D-glucuronide + H2O -> p-nitrophenol + beta-D-glucuronic acid
Inhibitors (-): D-glucaric acid 1,4-lactone (5 mM, 30% inhibition); Hg2+ (1 mM, 37°C, 10 min, 23% inhibition)
KM: 0.23 mM for p-nitrophenyl-beta-D-glucuronide (pH 4.6, 37°C); 0.53 mM for beta-GlcA-(1-6)-beta-Gal-(1-6)-Gal (pH 4.6, 37°C); 0.71 mM for beta-GlcA-(1-6)-Gal (pH 4.6, 37°C); 1.4 mM for 4-Me-beta-GlcA-(1-6)-beta-Gal-(1-6)-beta-Gal-(1-3)-Gal (pH 4.6, 37°C); 1.9 mM for 4-Me-beta-GlcA-(1-6)-beta-Gal-(1-6)-Gal (pH 4.6, 37°C); 3.6 mM for 4-Me-beta-GlcA-(1-6)-Gal (pH 4.6, 37°C)
Specific activity: 22.6 µmol/min/mg (reaction with p-nitrophenyl-beta-D-glucuronide); 29.3 µmol/min/mg (reaction with beta-GlcA-(1-6)-Gal)
Source tissue: commercial preparation (Pectinex Ultra SP-L, Lot No. G 770)
Subunits: monomer (1 * 68000, SDS-PAGE)
Molecular weight: 68000 Da (1 * 68000, SDS-PAGE); 71000 Da (gel filtration)
pH optimum: 3 (reaction with beta-GlcA-(1-6)-Gal and p-nitrophenyl-beta-D-glucuronide)
pI: 5 (isoelectric focusing, pH-range: 3.5-10)
pH stability: 2-9 (4°C, 24 h, stable); 4.5-9 (37°C, 3 h, stable)
Thermal stability: 60 °C (pH 4.6, 20 min, stable); 75 °C (pH 4.6, 20 min, complete inactivation)